Putative arsenate reductase (yfjU, JW2619, UniProt P0CF87); also called Arsenical pump modifier

Organism: Escherichia coli K-12 MG1655
EC: 1.20.4.1
General function: Inorganic ion transport and metabolism
Specific function: Reduction of arsenate [As(V)] to arsenite [As(III)]. This protein expands the substrate specificity of arsAB pump which can extrude arsenite and antimonite to allow for arsenate pumping and resistance

Reactions
Arsenate + glutaredoxin => Arsenite + glutaredoxin disulfide + Water

Metabolites
Arsenate; Arsenite; Water

References
PMID 9205837